Caption: PD-L1表达与EGFR信号通路关系The relationship between PD-L1 expression and EGFR pathway. NSCLC: non-small cell lung cancer; EGFR: epidermal growth factor receptor; PD-L1: programmed death 1 ligand.
Paper: 肺癌驱动基因与PD-1/PD-L1信号通路相互作用在非小细胞肺癌发生发展中的研究进展. , et al. Zhongguo Fei Ai Za Zhi. 2017 Nov 20;20(11):781-786. PMC5973276, 1
Pathway figure: PD-L1表达与EGFR信号通路关系The relationship between PD-L1 expression and EGFR pathway
